Relations of Homo sapiens MIPEP in Comparative Toxicogenomics Database, through Pathway Commons
Pathway Commons computed the links between genes from records about chemicals. Many just mean that two genes share a chemical or a treatment in the cited papers.

MIPEP has its expression controlled by INS [PMID 28628672]; NOG [PMID 27188386].
MIPEP is affected by 2,2',4,4'-Tetrabromodiphenyl ether [PMID 23146750]; 3-isobutyl-1-methyl-7H-xanthine [PMID 28628672]; 4,4'-sulfonyldiphenol [PMID 31601247]; 4-hydroxyphenyl retinamide [PMID 16570282]; Aflatoxin B2 alpha [PMID 30157460]; Copper [PMID 20971185]; N(alpha)-methyl-L-tryptophan [PMID 31054353]; Tanshinone I [PMID 15849732]; aflatoxin B1 [PMID 30157460]; all-trans-retinoic acid [PMID 33167477]; benzo[a]pyrene diol epoxide I [PMID 20382639]; benzo[e]pyrene [PMID 30157460]; bisphenol F [PMID 28628672]; cobalt dichloride [PMID 19376846]; copper(II) sulfate [PMID 19549813]; cosmetic [PMID 33325755]; cyclosporin A [PMID 25562108]; dexamethasone [PMID 28628672]; dorsomorphin [PMID 27188386]; ethyl methanesulfonate [PMID 23649840]; flame retardant [PMID 33325755]; formaldehyde [PMID 23649840]; indometacin [PMID 28628672]; ivermectin [PMID 32959892]; methapyrilene [PMID 30157460].
MIPEP is affected by methylmercury chloride [PMID 28001369]; paracetamol [PMID 25704631]; perfluorooctanoic acid [PMID 33325755, 36326898]; phytoestrogen [PMID 33325755]; plasticiser [PMID 33325755]; sodium arsenite [PMID 21925251, 34032870]; testosterone [PMID 33359661]; urethane [PMID 28818685]; valproic acid [PMID 17963808, 23179753, 24383497, 24935251, 25192806, 25979313 and 4 more]; vorinostat [PMID 27188386].